Automatic matches of the figure's words to Homo sapiens gene names (unchecked): MB, TF, KIT, PIK3CA, DNMT3A, KMT2D, TP53, RAD51C, EGFR, NFE2L2, PBRM1, FGFR2, NF1, PTEN, NBN, BCL2L1

Caption: A Case 1—High TMB & immunotherapy. Liquid biopsy in May 2021 revealed high TMB (15 mut/Mb) together with KIT, PIK3CA, CDK12, DNMT3A, KMT2D, and TP53 alterations after prior chemotherapy. The patient was enrolled in a trial of anti-PD1 plus anti-CTLA4 with inguinal radiotherapy, achieving a durable partial response and no detectable disease on the latest PET scan. B Case 2—RAD51C mutation & PARP inhibition. Liquid biopsy in July 2021 identified a RAD51C A354fs*34 mutation (high VAF) along with EGFR, KMT2D, NFE2L2, and PBRM1 alterations. The patient was treated in a trial combining anti-PD1 therapy with a PARP inhibitor, achieving a transient partial response before subsequent radiological progression. C Case 3—FGFR2 K659N & FGFR inhibitor. Following multiple metastatic relapses after chemoradiotherapy and systemic treatment, liquid biopsy in June 2023 detected FGFR2 K659N as well as NF1, PTEN, TP53, DNMT3A, FGF6, KMT2D, and NBN mutations. The patient initiated FGFR-targeted therapy in a clinical trial, with early disease stability followed by progression. D Case 4—PIK3CA E453K & PI3K pathway inhibition. After recurrent metastatic progression despite multiple systemic treatments and surgery, liquid biopsy in May 2024 revealed PIK3CA E453K together with TP53 E294* and BCL2L1 amplification. The patient was enrolled in a PIK3CA-inhibitor clinical trial, showing stable disease on first follow-up CT imaging
Paper: Comprehensive molecular landscape of anal squamous cell carcinoma: analysis of tissue and liquid biopsies from 1844 patients. Cristina Smolenschi, et al. NPJ Precis Oncol. 2025;9(NA). PMC12748618, F6
Pathway figure: Molecular and clinical timeline of the four cases
